Protein kinase Ire1 impacts pathogenicity of Candida albicans by regulating homeostatic adaptation to endoplasmic reticulum stress
The protein kinase Ire1 impacts pathogenicity of Candida albicans by regulating homeostatic adaptation to endoplasmic reticulum stress. Shabnam Sircaik, et al. Cell Microbiol. 2021 May;23(5):e13307. PMC8044019, F6

Schematic depicting the involvement of Ire1 in circumventing multiple stresses in C. albicans. Accumulation of unfolded proteins in the endoplasmic reticulum (ER) lumen, caused by tunicamycin‐induced ER stress, results in the activation of the canonical unfolded protein response (UPR) branch via Ire1. This protein kinase also responds to membrane stress, generated by depleting the growth medium of inositol, to activate the UPR via processing of HAC1 umRNA. Ire1 mediates the splicing of pre‐mRNA (HAC1 u) to mature mRNA (HAC1 i) by virtue of its endoribonuclease activity. The spliced HAC1 synthesizes functional Hac1 protein and activates the UPR target genes for survival during ER stress. Processing of HAC1 u mRNA is not necessitated in response to other stress stimuli such as cell wall and cell membrane stress, though the involvement of the splicing event at longer time points (beyond 5 hr) cannot be ruled out (indicated by dotted arrows). ER stress also activates complementary signalling pathways such as the cell wall integrity pathway that may operate directly or indirectly with the Ire1‐dependent UPR pathway to coordinate cellular responses in C. albicans

Text mining of the figure suggests these Homo sapiens genes: MAP2K1, HCN2, TRIM3, ERN1, APP, AAAS, AAA1
